Pathway figure: Mechanism of PDCoV N protein interfered with the type I IFN response
Paper: Porcine Deltacoronavirus Nucleocapsid Protein Suppressed IFN-β Production by Interfering Porcine RIG-I dsRNA-Binding and K63-Linked Polyubiquitination. Ji Likai, et al. Front Immunol. 2019;10:1024. PMC6521028, F8
Candidate Homo sapiens genes, from OCR of the figure and alias matching: JAK2, MAVS, PPIA, STAT2, TRAF3, IRF7, IRF3, JAK1

Caption: The mechanism of PDCoV N protein interfered with the type I IFN response. PDCoV infect the host cells by attaching to the celluar receptor porcine APN. In the cytoplasm, PDCoV release the viral genomic RNA and then complete the transcription and replication process. The ssRNA as well as dsRNA as replicative intermediate are sensed by porcine innate nucleic acids sensors in the cytoplasm to induce the IFNs production, such as porcine RIG-I. The E3 ubiquitin ligase Riplet is shown to active RIG-I by K63-linked polyubiqutination. Activation of JAK-STAT pathway by IFNs binding its receptor induces the production of ISGs, such as OAS1, ISG15. In the present, PDCoV N protein can block the porcine RIG-I dsRNA-binding and interferes with porcine Riplet-mediated porcine RIG-I K63-linked polyubiquitination to restrain the type I IFN response. PDCoV N protein also interacts with porcine TRAF3. However, the mechanism of the association is unclear. The other viral structure proteins are unclear in regulating type I IFN response.
